juvenile hormone diol kinase
KEGG ortholog K15825
Symbol: JHDK

Reactions catalysed:
* (10S)-Juvenile hormone III diol + ATP <=> (10S)-Juvenile hormone III diol phosphate + ADP (R08154)

Pathways:
* Insect hormone biosynthesis (map00981)

References:
* Li S et al. Juvenile hormone diol kinase, a calcium-binding protein with kinase activity, from the silkworm, Bombyx mori. Insect Biochem Mol Biol 35:1235-48 (2005) doi:10.1016/j.ibmb.2005.06.005
